CHIC2: innate immunity interactions
Curated in InnateDB. Organism: Homo sapiens.

CHIC2 interacts with ELAVL1 (physical association; CHIC2 rna). coimmunoprecipitation, fibroblast, lung cell line, PMID 19289500